Enterotoxins
Homo sapiens, Comparative Toxicogenomics Database, MeSH D004768

Enterotoxins binds to protein:
- GUCY2C (PMID 15049831)
- NPR3 (PMID 11889121)

Enterotoxins results in increased activity of protein:
- CFTR (PMID 15049831)

Interactions in context:
- Barium inhibits the reaction [NPR3 protein affects the reaction [Enterotoxins affects the transport of Potassium]] (PMID 11889121)
- NPR3 protein affects the reaction [Enterotoxins affects the transport of Potassium] (PMID 11889121)
